Cbr1, carbonyl reductase 1 (Rattus norvegicus)
==============================================

Lipid-related gene in the LIPID MAPS Proteome Database (LMP012570). Gene ID 29224. UniProt P47727.

Synonyms: Cbr;
Alternate names: carbonyl reductase [NADPH] 1; Cbr 1; prostaglandin 9-ketoreductase; prostaglandin-E(2) 9-reductase; 20-beta-hydroxysteroid dehydrogenase; NADPH-dependent carbonyl reductase 1; 15-hydroxyprostaglandin dehydrogenase;
Map Location: 11q11
EC Number: 1.1.1.184
Summary: NADPH-dependent oxidoreductase that may be involved in ovarian follicular development [RGD, Feb 2006]
Catalytic Activity: (13E)-(15S)-11-alpha,15-dihydroxy-9-oxoprost- 13-enoate + NADP(+) = (13E)-11-alpha-hydroxy-9,15-dioxoprost-13- enoate + NADPH.
Catalytic Activity: (5Z,13E)-(15S)-9-alpha,11-alpha,15- trihydroxyprosta-5,13-dienoate + NADP(+) = (5Z,13E)-(15S)-11- alpha,15-dihydroxy-9-oxoprosta-5,13-dienoate + NADPH.
Catalytic Activity: R-CHOH-R' + NADP(+) = R-CO-R' + NADPH.
Function: NADPH-dependent reductase with broad substrate specificity. Catalyzes the reduction of a wide variety of carbonyl compounds including quinones, prostaglandins, menadione, plus various xenobiotics. Catalyzes the reduction of the antitumor anthracyclines doxorubicin and daunorubicin to the cardiotoxic compounds doxorubicinol and daunorubicinol. Can convert prostaglandin E2 to prostaglandin F2-alpha. Can bind glutathione, which explains its higher affinity for glutathione-conjugated substrates. Catalyzes the reduction of S-nitrosoglutathione (By similarity)
Similarity: Belongs to the short-chain dehydrogenases/reductases (SDR) family
Subcellular Location: Cytoplasm.
Subunit: Monomer
KEGG pathways: Arachidonic acid metabolism; Chemical carcinogenesis; Metabolic pathways; Metabolism of xenobiotics by cytochrome P450
GO function: 15-hydroxyprostaglandin dehydrogenase (NADP+) activity (IEA); carbonyl reductase (NADPH) activity (ISS); prostaglandin-E2 9-reductase activity (IEA)
GO process: drug metabolic process (ISS); ovulation from ovarian follicle (IEP); peptidyl-lysine modification (NAS); phylloquinone catabolic process (IDA); response to gonadotropin (IEP); response to lipopolysaccharide (IEP); response to testosterone (IEP); vitamin K metabolic process (ISS)
GO component: cytosol (TAS); intracellular membrane-bounded organelle (IDA); microvillus (IDA); nucleus (IDA); plasma membrane (IDA)
Domains: Glucose/ribitol dehydrogenase; NAD(P)-binding domain; Short-chain dehydrogenase/reductase SDR; Short-chain dehydrogenase/reductase, conserved site